MNXR162151: Phospholipase D (18:1(9Z)/18:3(6Z,9Z,12Z)) (phosphatidylcholine)

Reaction: 1-9-octadecenoyl-2-6,9,12-octadecatrienoyl-sn-glycerol-3-phosphate (MNXM1093557) + choline (MNXM90) = Phosphatidylcholine(18:1(9Z)/18:3(6Z,9Z,12Z)) (MNXM1093768) + H2O (WATER)
Not balanced or not checked.
Compounds:
- 1-9-octadecenoyl-2-6,9,12-octadecatrienoyl-sn-glycerol-3-phosphate (MNXM1093557; biggM:pa1819Z183n6)
- choline (MNXM90; chebi:15354), C5H14NO, charge 1, SMILES C[N+](C)(C)CCO
- Phosphatidylcholine(18:1(9Z)/18:3(6Z,9Z,12Z)) (MNXM1093768; biggM:pc1819Z183n6)
- H2O (WATER; mnx:WATER), H2O, charge 0, SMILES [H]O[H]

The same reaction in each source database:
- BiGG PLDPC_OLE_GLNA_c (Phospholipase D (18:1(9Z)/18:3(6Z,9Z,12Z)) (phosphatidylcholine)): Choline C5H14NO + H+ + 1-9-octadecenoyl-2-6,9,12-octadecatrienoyl-sn-glycerol-3-phosphate = H2O H2O + Phosphatidylcholine(18:1(9Z)/18:3(6Z,9Z,12Z))
